Curated chemical-gene interactions, Comparative Toxicogenomics Database
Organism: Mus musculus

The compound results in increased nitrosation of protein:
- Grk2 (PMID 17482545)

Compound: S-nitrosocysteine (MeSH C021315)
